Curated chemical-gene interactions, Comparative Toxicogenomics Database
Organism: Homo sapiens

Interactions in context:
- the compound inhibits the reaction [CCL3 protein binds to CCR5 protein] (PMID 15644495)
- the compound inhibits the reaction [CCL5 protein binds to CCR5 protein] (PMID 15644495)

Effects on cell and tissue processes:
- the compound inhibits the reaction [CCL5 protein results in increased positive regulation of cytosolic calcium ion concentration], in HEK293 Cells (PMID 15644495)

Compound: TAK 779 (MeSH C119369)
